Biosynthesis pathway of auxin in selected species
Survey of Genes Involved in Biosynthesis, Transport, and Signaling of Phytohormones with Focus on Solanum lycopersicum. Stefan Simm, et al. Bioinform Biol Insights. 2016;10:185-207. PMC5038615, F1

Biosynthesis pathway of auxin in selected species. (A) The phylogenetic relation of the selected 13 members of Viridiplantae. Species: Atha (A. thaliana), Gmax (G. max), Mtru (M. truncatula), Ptri (P. trichocarpa), Stub (S. tuberosum), Slyc (S. lycopersicum), Vvin (V. vinifera), Bdis (B. distachyon), Osat (O. sativa), Sbic (S. bicolor), Zmay (Z. mays), Ppat (P. patens), and Crei (C. reinhardtii). The color code indicates the distribution of the different clades demonstrating the distance from A. thaliana. The number of genes related to all analyzed phytohormone biosynthesis pathways in A. thaliana and of the identified co-orthologues in the other species are indicated. (B) Enzymes and intermediate products of the plastidial tryptophan biosynthesis pathway (green region) and distinct routes of Trp-dependent IAA biosynthesis in plants with IPA (blue region), IAM (yellow region), and TAM, IAOX and IAN (red region) as major biosynthesis intermediates. The route using IBA as precursor or storage intermediate and pathways of IAA conjugation are shown in the gray region. The arrows are colored according to the species in which the enzymes were found (taken from A) and multicolor dashed arrows indicate putative loss of co-orthologues genes in one clade during evolution.Abbreviations: Proteins: AAO, Arabidopsis aldehyde oxidase; AMI, amidase; ASA, anthranilate synthase alpha subunit; CYP79B, cytochrome P450, family 79, subfamily B; GH, Gretchen Hagen; IBR, indole-3-butyric acid response; ILR1/ILL, IAA-leucine resistant; IAMT, IAA carboxylmethyltransferase; NIT, nitrilase; PAT, phosphoribosylanthranilate transferase; PAI, phosphoribosylanthranilate isomerase; IGS, indol-3-glycerol phosphate synthase 2; TSA, tryptophan synthase alpha chain; TSB, tryptophan synthase beta chain; TAA1, tryptophan aminotransferase of Arabidopsis; TAR, tryptophan aminotransferase related; YUC, YUCCA. Metabolites: IPA, indole-3-pyruvic acid; IAD, indole-3-acetaldehyde; IAM, indole-3-acetamide; IAOX, indole-3-acetaldoxime; IAN, indole-3-acetonitrile.

Candidate Homo sapiens genes, from OCR of the figure and alias matching: LY6E, TAAR1, SERPINE1, NIT1, SERPINA5, SERINC1, PPAT, SERPINB2, MOS
